kallikrein B1
Class: enzyme
Family: S1: Chymotrypsin
Genes: human KLKB1; mouse Klkb1; rat Klkb1

Ligands:
- Approved drug: lanadelumab (antibody, binding, selective; pIC50 10.1; human)
- Approved drug: berotralstat (inhibitor, inhibition; pKi 7.3-10.0; human)
- Approved drug: sebetralstat (inhibitor, inhibition, selective; pIC50 8.2; human; PMID 36251573)
- avoralstat (inhibitor, inhibition, non-selective; pIC50 8.7; human; PMID 30876891)
- compound 11 [PMID: 16413183] (inhibitor, inhibition, selective; pKi 9.3; human; PMID 16413183)
- milvexian (inhibitor, inhibition; pKi 7.4; human; PMID 34494428)